4-Hydroxylamino-2,6-dinitrotoluene (cpd15098) in ModelSEED biochemistry

formula C7H7N3O5, charge 0, mass 213.0; SMILES Cc1c([N+](=O)[O-])cc(NO)cc1[N+](=O)[O-]; InChIKey HTTDEAQRSCMCQS-UHFFFAOYSA-N

Synonyms: 4-HADNT

KEGG C16392; MetaCyc CPD-10457

Formed in:
- 2 NADPH + 2 H+ + Trinitrotoluene => H2O + 2 NADP + 4-Hydroxylamino-2,6-dinitrotoluene (rxn07804, EC 1.-.-.-)
- 2 NADH + 2 H+ + Trinitrotoluene => H2O + 2 NAD + 4-Hydroxylamino-2,6-dinitrotoluene (rxn07807, EC 1.-.-.-)
- 2 H+ + 4-NO-2,6-dinitrotoluene <=> 4-Hydroxylamino-2,6-dinitrotoluene (rxn25806)
- 4-NO-2,6-dinitrotoluene + Donor-H2 <=> 4-Hydroxylamino-2,6-dinitrotoluene + Acceptor (rxn48355)
Consumed in:
- 2 NADPH + 2 H+ + 4-Hydroxylamino-2,6-dinitrotoluene => H2O + 2 NADP + 2,4-Dihydroxylamino-6-nitrotoluene (rxn07805, EC 1.7.1.-)
- NADH + H+ + 4-Hydroxylamino-2,6-dinitrotoluene => H2O + NAD + 4-Amino-2,6-dinitrotoluene (rxn07808, EC 1.7.1.-)
- NADPH + H+ + 4-Hydroxylamino-2,6-dinitrotoluene => H2O + NADP + 4-Amino-2,6-dinitrotoluene (rxn07809, EC 1.7.1.-)
- 4-Hydroxylamino-2,6-dinitrotoluene <=> 2,2',6,6'-Tetranitro-4,4'-azoxytoluene (rxn07810)
- 4-Hydroxylamino-2,6-dinitrotoluene <=> 2,4',6,6'-Tetranitro-2',4-azoxytoluene (rxn07829)
- O2 + 4 4-Hydroxylamino-2,6-dinitrotoluene => 4 H2O + 2 2,2',6,6'-Tetranitro-4,4'-azoxytoluene (rxn11690)
- O2 + 2 4-Hydroxylamino-2,6-dinitrotoluene + 2 2-Hydroxylamino-4,6-dinitrotoluene => 4 H2O + 2 2,4',6,6'-Tetranitro-2',4-azoxytoluene (rxn11691)
- 4-Hydroxylamino-2,6-dinitrotoluene + UDP-GLUCOSE => UDP + H+ + 4-HADNT O-glucoside (rxn25807)
- 4-Hydroxylamino-2,6-dinitrotoluene + UDP-GLUCOSE => UDP + H+ + 4-HADNT C-glucoside (rxn25808)
- 2 H+ + 4-Hydroxylamino-2,6-dinitrotoluene => H2O + 4-Amino-2,6-dinitrotoluene (rxn25809)
- H+ + 4-Hydroxylamino-2,6-dinitrotoluene + Donor-H2 <=> H2O + 4-Amino-2,6-dinitrotoluene + Acceptor (rxn42749, EC 1.7.99.-)
- UDP-glucose + 4-Hydroxylamino-2,6-dinitrotoluene => UDP + H+ + 4-HADNT C-glucoside (rxn44944)
- UDP-glucose + 4-Hydroxylamino-2,6-dinitrotoluene => UDP + H+ + 4-HADNT O-glucoside (rxn46583)
- NADP + 4-Hydroxylamino-2,6-dinitrotoluene <=> NADPH + H+ + 4-NO-2,6-dinitrotoluene (rxn57952)